RPL29P11 (Homo sapiens): relations recorded in Comparative Toxicogenomics Database

RPL29P11 is affected by chloropicrin [PMID 26352163]; ethanol [PMID 29432896]; isobutanol [PMID 29432896].